MNXR203684: reaction in the MetaNetX namespace

Reaction: reduced [NADPH--hemoprotein reductase] (MNXM1090405) + androst-4-ene-3,17-dione (MNXM730402) + O2 (MNXM735438) = oxidized [NADPH--hemoprotein reductase] (MNXM1090406) + 15alpha-hydroxy-androst-4-ene-3,17-dione (MNXM1412373) + H2O (WATER)
Not balanced or not checked.
Compounds:
- reduced [NADPH--hemoprotein reductase] (MNXM1090405; rheaG:11964)
- androst-4-ene-3,17-dione (MNXM730402; chebi:16422), C19H26O2, charge 0, SMILES C[C@]12CCC(=O)C=C1CC[C@@H]1[C@@H]2CC[C@]2(C)C(=O)CC[C@@H]12
- O2 (MNXM735438; chebi:15379), O2, charge 0, SMILES O=O
- oxidized [NADPH--hemoprotein reductase] (MNXM1090406; rheaG:11965)
- 15alpha-hydroxy-androst-4-ene-3,17-dione (MNXM1412373; chebi:232766), C19H26O3, charge 0, SMILES C[C@]12CCC(=O)C=C1CC[C@H]1[C@@H]3[C@@H](O)CC(=O)[C@@]3(C)CC[C@@H]12
- H2O (WATER; mnx:WATER), H2O, charge 0, SMILES [H]O[H]

The same reaction in each source database:
- Rhea 83167: androst-4-ene-3,17-dione + reduced [NADPH--hemoprotein reductase] + O2 = 15alpha-hydroxy-androst-4-ene-3,17-dione + oxidized [NADPH--hemoprotein reductase] + H2O + H(+)
